# Autoinflammation with pulmonary and cutaneous vasculitis
KEGG disease H02660
Category: Immune system disease

Autoinflammation with pulmonary and cutaneous vasculitis (AIPCV) is characterized by cutaneous vasculitis and chronic pulmonary inflammation that progresses to fibrosis. It has been reported that AIPCV is caused by a de novo activating mutation in hematopoietic cell kinase (HCK). HCK is a member of the Src family of non-receptor tyrosine kinases.

Genes
  HCK (HCK proto-oncogene, Src family tyrosine kinase)

Classification
  Human diseases in ICD-11 classification > 04 Diseases of the immune system > Autoinflammatory disorders > 4A60  Monogenic autoinflammatory syndromes

Cross-references
  ICD-11: 4A60.Y
  OMIM: 620296

References
  Kanderova V et al. Early-onset pulmonary and cutaneous vasculitis driven by constitutively active SRC-family kinase HCK. J Allergy Clin Immunol 149:1464-1472.e3 (2022) doi:10.1016/j.jaci.2021.07.046
